A pathway in Homo sapiens.

How the pathway is wired (the order is not curated; it follows the arrows of the diagram):
1. NOG -| BMP4
2. BMP4 -| FGF1
3. LEFTY1 -| NODAL
4. ALK -| INHBA
5. DKK1 -| WNT1
6. ES/IPS cells + Niacinamide => Retinal pigment epithelium (promoted by INHBA)
7. ES/IPS cells => Ectoderm (inhibited by WNT1, (NODAL, INHBA))
8. ES/IPS cells => Keratinocytes (promoted by BMP4)
9. ES/IPS cells => Neural progenitors
10. ES/IPS cells => Neuroectoderm
11. ES/IPS cells -> Definitive endoderm (promoted by INHBA)
12. ES/IPS cells binds Mesenchymo- angioblast
13. ES/IPS cells binds Hemangioblast (this step binds Mesenchymal stem/ precursor cells)
14. Ectoderm => Octic hair cells (promoted by (IGF1, FGF2))
15. Ectoderm => Retinal pigment epithelium
16. Ectoderm + (Taurine, Retinoic acid) => Photoreceptors
17. Ectoderm => Neural progenitors (promoted by FGF1)
18. Neural progenitors + Vitamin A => Cortical neurons
19. Neural progenitors => Oligodendrocytes (promoted by (FGF2, SHH, PDGFA))
20. Neural progenitors => Astrocytes (inhibited by TGFB1)
21. Neural progenitors => Neural crest stem cells
22. Neural progenitors => DA neurons (promoted by (SHH, FGF8))
23. Neural progenitors -> Neural progenitors (promoted by (EGF, FGF2))
24. Neural progenitors => GABA neurons (promoted by SHH)
25. Neural progenitors => Spinal motor neurons (promoted by (Vitamin A, SHH))
26. Keratinocytes => Epidermis
27. Neuroectoderm => Cortical layers
28. Neuroectoderm => Optic cup; Nueral retina(NR) Retinal Pigment epithelium (RPE)
29. Definitive endoderm binds Multipotent endodermal progenitor cells
30. Definitive endoderm -> Hepatic progenitors (inhibited by NODAL)
31. Definitive endoderm binds Anterior endoderm (inhibited by TGFB1, BMP4)
32. Definitive endoderm -> Pancreatic progenitors (promoted by (RA, FGF10); inhibited by SHH)
33. Definitive endoderm binds Hindgut endoderm
34. Multipotent endodermal progenitor cells -> Multipotent endodermal progenitor cells (promoted by (FGF2, BMP4, EGF, VEGFA))
35. Multipotent endodermal progenitor cells -> Hepatocytes
36. Multipotent endodermal progenitor cells -> خ² cells
37. Multipotent endodermal progenitor cells -> Intestinal Tissue
38. Hepatic progenitors -> Hepatocytes
39. Anterior endoderm -> Multipotent Lung Progenitors (promoted by (BMP4, WNT2B, WNT5A, WNT7B, WNT2, FGF2))
40. Pancreatic progenitors -> خ² cells (promoted by (Niacinamide, IGF1, HGF); inhibited by NOTCH1)
41. Hindgut endoderm binds Intestinal Tissue (promoted by EGF; inhibited by BMP4)
42. Mesenchymo- angioblast binds Mesenchymal stem/ precursor cells
43. Mesenchymo- angioblast binds Endothelial cells (promoted by BMP4)
44. Mesenchymal stem/ precursor cells binds Osteogenic cells
45. Hemangioblast binds Hematopoietic; progenitors
46. Hematopoietic; progenitors binds Monocyte/ macrophage progenitor (promoted by (VEGFA, TPO, EPO, IL6, IL3, IL11))
47. Hematopoietic; progenitors binds Lymphoid progenitors
48. Hematopoietic; progenitors binds Erythropoietic cells (promoted by (SCF (KITLG), TPO, IL3, EPO))
49. Monocyte/ macrophage progenitor binds Osteoclasts (promoted by (CSF1R, TNFSF11))
50. vesicle modifies Smooth muscle cells (this step binds Skeletal myoblasts)
51. vesicle + Dexamethasone binds Adipogenic Cell
52. A-83-01 -| TGFB1
53. SB431542 -| NODAL
54. (HGF, FGF4, EGF) -> EGF
55. Cardiovascular colony forming cells -> Smooth muscle cells (promoted by VEGFA)
56. Cardiovascular colony forming cells modifies Cardiomyocytes
57. Cardiovascular colony forming cells binds Endothelial cells (promoted by (FGF2, VEGFA))
58. Cyclopamine -| SHH
59. WNT1 -| VEGFA
60. DAPT -| NOTCH1
61. IL6:IL6R complex => FP6
62. SB431542 -| TGFB1
63. CNTF -> CNTF
64. (INS, TF) -> (INS, TF)
65. INS -> INS
66. vesicle binds vesicle

Also drawn, without a connecting line: (RA, FGF10); (FGF2, PDGFB); (FGF4, WNT3A); Ascorbic acid; BMP4; Beta-Glycerophosphoric acid; VEGFA; INHBA; Dexamethasone; SCF (KITLG); FGF2; TPO; FLT3LG; CSF1; IL6; IL3

Members (48): NT5E, FGF2, CXCR1, SHH, BMP4, TGFB1, NOG, KIT, EGF, VEGFA, FGF4, IGF1, HGF, NOTCH1, WNT3A, NODAL, FGF10, KITLG, TPO, FLT3LG, CSF1, IL6, IL3, EPO, INHBA, PDGFB, IL11, DKK1, WNT1, TGFB3, NTF4, FST, GDF5, INS, TF, CSF1R, TNFSF11, WNT2B, WNT5A, WNT7B, WNT2, IL6R, FGF8, ALK, LEFTY1, CNTF, PDGFA, FGF1

Compounds: Ascorbic acid, A-83-01, Selenium, RA, Niacinamide, SB431542, Cyclopamine, DAPT, Beta-Glycerophosphoric acid, Dexamethasone, Taurine, Vitamin A, Naltrexone, Retinoic acid

Pathway name: Pluripotent stem cell differentiation pathway
Organism: Homo sapiens. WikiPathways WP2848.
Classified as: astrocyte of the spinal cord; retinal pigment epithelial cell; growth factor signaling pathway; cardiac muscle cell; stem cell; epidermal cell; myoblast; oligodendrocyte; spinal cord motor neuron; neuronal stem cell; cochlear inner hair cell; GABAergic neuron; post-traumatic stress disorder; regulatory pathway; keratinocyte; spinal cord disease

This pathway provides an overview of the directed differentiation molecules used to induce early and derivative cell lineages from human pluripotent stem cells. This overview differentiates between the three primary germ cell layers (ectoderm-outer layer, endoderm-inner layer, mesoderm-middle layer), which are formed in the earliest state of embryonic development and give rise to different tissue types. The initial version of this pathway is a direct adaptation of the SnapShot "Directed Differentiation of Pluripotent Stem Cells" pathway authored by Luis A. Williams, Brandi N. Davis-Dusenbery, and Kevin C. Eggan, HHMI, Harvard University, Cell 149, May 25, 2012 Elsevier Inc. DOI:10.1016/j.cell.2012.05.015. This adaptation was generated by Meenakshi Venkatasubramanian and Krithika Ramasamy Subramanian at Cincinnati Children's Hospital in the laboratory of Nathan Salomonis.

Proteins on this pathway have targeted assays available via the CPTAC Assay Portal.

Diagram labels: Ectodermal; Utricle stroma culture; culture on artificial matrix; Sort P75+, HNK1; Adherent culture; Label; PA6/MS-5 coculture; KSR or adherant culture; 3D matrigel culture; SFEBq culture; Endodermal; Mesodermal; Sort; Serum; OP-9 coculture; Semisolid culture; Primitive streak Mesoderm; Chondrogenic cells; OP-9 or MS-5 coculture
Literature for components:
- WNT2B: PMID 21771809
- IGF1: PMID 23045704
References:
- Genovese T et al. (2008) TNF-alpha blockage in a mouse model of SCI: evidence for improved outcome. Shock. PMID 17621255
- Schwab JM et al. (2001) AIF-1 expression defines a proliferating and alert microglial/macrophage phenotype following spinal cord injury in rats. J Neuroimmunol. PMID 11585624
- Shim SO et al. (2012) PlexinA2 limits recovery from corticospinal axotomy by mediating oligodendrocyte-derived Sema6A growth inhibition. Mol Cell Neurosci. PMID 22564823
- Lavezzi AM et al. (2009) Sudden Infant Death Syndrome and Sudden Intrauterine Unexplained Death: Correlation Between Hypoplasia of Raphأƒآ¢أ‚آˆأ‚آڑأƒآکأ‚آ¬أƒآ¯أ‚آ؟أ‚آ½أƒآژأ‚آ©أƒآ¢أ‚آˆأ‚آڑأƒآکأ‚آ¬أƒآ¯أ‚آ؟أ‚آ½أƒآژأ‚آ©أƒآژأ‚آ© Nuclei and Serotonin Transporter Gene Promoter Polymorphism. Pediatr Res. PMID 19342987
- . PMID 21161717
- Wu J et al. (2011) Cell cycle activation and spinal cord injury. Neurotherapeutics. PMID 21373950
- DAGCI T et al. (2009) Alterations in the expression of the apurinic/apyrimidinic endonuclease-1/redox factor-1 (APE/ref-1) and DNA damage in the caudal region of acute and chronic spinal cord injured rats treated by embryonic neural stem cells. Physiol Res. PMID 18637713
- Lأ³pez-Vales R et al. (2011) Phospholipase A2 superfamily members play divergent roles after spinal cord injury. FASEB J. PMID 21868473
- Zhang S et al. (2013) FOXO3a/p27kip1 expression and essential role after acute spinal cord injury in adult rat. J Cell Biochem. PMID 22930444
- Pajoohesh-Ganji A et al. (2012) Characterization of inflammatory gene expression and galectin-3 function after spinal cord injury in mice. Brain Res. PMID 22884909
- Floriddia EM et al. . PMID 23035104
- Tohda C et al. (2011) Current and future therapeutic strategies for functional repair of spinal cord injury. Pharmacol Ther. PMID 21640756
- Poulain M et al. (2011) Interplay between Wnt2 and Wnt2bb controls multiple steps of early foregut-derived organ development. Development. PMID 21771809
- Sharma HS . PMID 21161717
- Tian DS et al. . PMID 17482149
- Dekaban GA et al. (2009) Pathogenic antibodies are active participants in spinal cord injury. J Clin Invest. PMID 19770517
- Woods AS et al. (2006) Decoy peptides that bind dynorphin noncovalently prevent NMDA receptor-mediated neurotoxicity. J Proteome Res. PMID 16602711
- Saganovأ، K et al. . PMID 22771695
- Lee JK et al. . PMID 20547125
- Puschmann TB et al. . PMID 20202079
- Saganovأ، K et al. . PMID 19350383
- Chu GK et al. (2007) The p75 neurotrophin receptor is essential for neuronal cell survival and improvement of functional recovery after spinal cord injury. Neuroscience. PMID 17706365
- Huang C et al. (2012) Critical role of connexin 43 in secondary expansion of traumatic spinal cord injury. J Neurosci. PMID 22399755
- Jain A et al. (2011) Sustained delivery of activated Rho GTPases and BDNF promotes axon growth in CSPG-rich regions following spinal cord injury. PLoS One. PMID 21283639
- Myers SA et al. (2011) CD47 knockout mice exhibit improved recovery from spinal cord injury. Neurobiol Dis. PMID 21168495
- Saiwai H et al. (2010) The LTB4-BLT1 axis mediates neutrophil infiltration and secondary injury in experimental spinal cord injury. Am J Pathol. PMID 20304963
- Im YB et al. . PMID 23152062
- Fernأ،ndez-Martos CM et al. (2012) Acute leptin treatment enhances functional recovery after spinal cord injury. PLoS One. PMID 22536415
- McKillop WM et al. . PMID 23027386
- Farooque M et al. (1999) Improved recovery after spinal cord trauma in ICAM-1 and P-selectin knockout mice. Neuroreport. PMID 10094148
- Fabes J et al. . PMID 16623828
- Eng LF et al. (2000) Glial fibrillary acidic protein: GFAP-thirty-one years (1969-2000). Neurochem Res. PMID 11059815
- Kitayama M et al. (2011) Activated microglia inhibit axonal growth through RGMa. PLoS One. PMID 21957482
- Erschbamer M et al. (2007) Inhibiting epidermal growth factor receptor improves structural, locomotor, sensory, and bladder recovery from experimental spinal cord injury. J Neurosci. PMID 17567803
- Chou ST et al. (2012) Trisomy 21-associated defects in human primitive hematopoiesis revealed through induced pluripotent stem cells. Proc Natl Acad Sci U S A. PMID 23045704
- Menet V et al. . PMID 12861073
- Lee SM et al. (2011) Prevention of both neutrophil and monocyte recruitment promotes recovery after spinal cord injury. J Neurotrauma. PMID 21657851
- Cafferty WB et al. . PMID 20484625
- Yu CG et al. . PMID 20067580
- Wang YF et al. (2011) 2-Methoxyestradiol inhibits the up-regulation of AQP4 and AQP1 expression after spinal cord injury. Brain Res. PMID 21092735
- Saadoun S et al. . PMID 18267965
- Di Giovanni S et al. . PMID 12666113
- Hashimoto M et al. (2005) Stimulation of production of glial cell line-derived neurotrophic factor and nitric oxide by lipopolysaccharide with different dose-responsiveness in cultured rat macrophages. Biomed Res. PMID 16295699
- Chalimoniuk M et al. (2006) Macrophage migration inhibitory factor induces cell death and decreases neuronal nitric oxide expression in spinal cord neurons. Neuroscience. PMID 16504406
- . PMID 19770513
- Resnick DK et al. (1998) Role of cyclooxygenase 2 in acute spinal cord injury. J Neurotrauma. PMID 9872457
- David S et al. (2011) Repertoire of microglial and macrophage responses after spinal cord injury. Nat Rev Neurosci. PMID 21673720
- Tonai T et al. (2001) A neutrophil elastase inhibitor (ONO-5046) reduces neurologic damage after spinal cord injury in rats. J Neurochem. PMID 11553680
- . PMID 16498630
- Liu NK et al. (2007) Annexin A1 reduces inflammatory reaction and tissue damage through inhibition of phospholipase A2 activation in adult rats following spinal cord injury. J Neuropathol Exp Neurol. PMID 17917587
- Terayama R et al. (2007) Neuropsin promotes oligodendrocyte death, demyelination and axonal degeneration after spinal cord injury. Neuroscience. PMID 17629414
- . PMID 19061375
- Pineau I et al. (2010) Astrocytes initiate inflammation in the injured mouse spinal cord by promoting the entry of neutrophils and inflammatory monocytes in an IL-1 receptor/MyD88-dependent fashion. Brain Behav Immun. PMID 19932745
- Adjan VV et al. (2007) Caspase-3 activity is reduced after spinal cord injury in mice lacking dynorphin: differential effects on glia and neurons. Neuroscience. PMID 17698296